Causal activity model. Organism: Saccharomyces cerevisiae S288C.

1. ribonucleoside-diphosphate reductase activity, thioredoxin disulfide as acceptor, enabled by CPX-1102 [GO_REF:0000123]
   GDP(3-) => water + dGDP(3-) [GO_REF:0000123]
   occurs in: cytoplasm [GO_REF:0000123]
   part of: 'de novo' GMP biosynthetic process [GO_REF:0000123]
   provides input for step 3 (YNK1 nucleoside diphosphate kinase activity) [GO_REF:0000123]

2. ribonucleoside-diphosphate reductase activity, thioredoxin disulfide as acceptor, enabled by CPX-1103 [GO_REF:0000123]
   GDP(3-) => dGDP(3-) + water [GO_REF:0000123]
   occurs in: cytoplasm [GO_REF:0000123]
   part of: 'de novo' GMP biosynthetic process [GO_REF:0000123]
   provides input for step 3 (YNK1 nucleoside diphosphate kinase activity) [GO_REF:0000123]

3. nucleoside diphosphate kinase activity, enabled by YNK1 [GO_REF:0000123]
   ATP(4-) + dGDP(3-) => ADP(3-) + dGTP(4-) [GO_REF:0000123]
   occurs in: cytosol [GO_REF:0000123]
   part of: 'de novo' GMP biosynthetic process [GO_REF:0000123]

Gene products: CPX-1102, CPX-1103, YNK1

Model: guanosine deoxyribonucleotides de novo biosynthesis II